RPP14
Organism: Homo sapiens
Identifier: O95059
Protein name: Ribonuclease P protein subunit p14

Regulation collected from pathway and interaction resources:
1. FOXP3 (Forkhead box protein P3) regulates transcription of RPP14 [HTRIdb; PMID 20554955]
2. Binding partners, no direction known: EXOSC8 [HINT, HPRD, HuRI; PMID 11158571, 11929972]; IGSF21 [HPRD, SPIKE; PMID 16169070, 17145710]; POP4 [HINT, HPRD, IntAct, SPIKE; PMID 15096576, 33961781, 17145710]; POP5 [HINT, HPRD, IntAct, SPIKE; PMID 15096576, 30454648, 33961781, 16189514]; RPP25 [HINT, HPRD, IntAct, SPIKE; PMID 15096576, 33961781, 17145710]; RPP30 [HINT, HPRD, HuRI, IntAct, SPIKE; PMID 11455963, 15096576, 30454648, 33961781, 35271311, 32296183, 17145710]; RPP38 [HINT, HPRD; PMID 11455963, 33961781]; RPP40 [HINT, HPRD, IntAct, SPIKE; PMID 15096576, 30454648, 33961781, 17145710]

Intercellular roles and location: intracellular